Organism: Azospirillum sp. B510
Source: RegPrecise 3
Regulator type: Transcription factor
Regulation mode: repressor (activator)
Size: 3 genes in 1 operons
Method: comparative genomics reconstruction; positions are relative to the first gene's start codon

Regulated operons:
Operon modA-modB-modC
  Site: GCTGTATCCGTTTGAATATATA at -21 (score 5.4)
  modA (AZL_015260): Molybdate ABC transporter, substrate-binding protein
  modB (AZL_015250): Molybdate ABC transporter, permease protein
  modC (AZL_015240): Molybdate ABC transporter, ATP-binding protein

Regulon: ModE2 regulon
Biological process: Molybdenum homeostasis
Effector: Molybdate
Regulator family: ModE
Regulator locus tag: AZL_016350
Regulog: ModE2 - Rhodospirillales
